# OR2C1
Organism: Homo sapiens
Identifier: O95371
Protein name: Olfactory receptor 2C1

Regulation collected from pathway and interaction resources:
1. AR (Androgen receptor) regulates transcription of OR2C1 [HTRIdb; PMID 20610535]

Intercellular roles and location: cell surface, extracellular, intracellular, plasma membrane, plasma membrane transmembrane, receptor, transmembrane